Drosophila Hh signaling pathway ( Hedgehog signaling pathway )

Organism: Drosophila melanogaster
Source: INOH (Pathway Commons 12) MI0026180; GO: smoothened signaling pathway (GO:0007224)

Evidence (PubMed): 16596340, 15205520, 15803137, 11731473

Child pathways:
- Secretory pathway of Hh ( Hedgehog signaling pathway ) (followed by: )
- Signaling with high concentrations of Hh ( Hedgehog signaling pathway )
- Signaling without Hh ( Hedgehog signaling pathway )
- Signaling with low concentrations of Hh ( Hedgehog signaling pathway )

Steps in order:

Step 1. Glycosylation
Equation: Dlp/Dally (IMR_0002958) → Dlp/Dally (IMR_0002958) {glycosylated}
Location: Golgi apparatus
Catalyst: Tout-velu (ttv)
Evidence (PubMed): 15189162, 15205520, 14729575, 18794343
Followed by: step 2

Step 2. Translocation
Equation: Dlp/Dally (IMR_0002958) {glycosylated} [Golgi apparatus] → Dlp/Dally (IMR_0002958) {glycosylated} [intrinsic component of external side of plasma membrane]
Evidence (PubMed): 15563523
Followed by: step 3

Step 3. Translocation
Moves between compartments (not named in the source): Hh-Np {palmitoylated at 85, cholesterol modified at 257, fragment at 85-257}
Location: extracellular
Regulated by: Dlp/Dally (IMR_0002958) {glycosylated} [intrinsic component of external side of plasma membrane]
Evidence (PubMed): 16596340, 15205520, 18239057, 15563523, 15189162
Followed by: step 4

Step 4. Binding
Equation: Ihog/Boi dimer [plasma membrane (integral to plasma membrane)] + 2 Hh-Np {palmitoylated at 85, cholesterol modified at 257, fragment at 85-257} [extracellular] → Hh:Ihog/Boi complex [plasma membrane]
Where:
  Ihog/Boi dimer = complex of 2 Ihog/Boi (IMR_0002934)
  Hh:Ihog/Boi complex = complex of Hh-Np {palmitoylated at 85, cholesterol modified at 257, fragment at 85-257}, Ihog/Boi (IMR_0002934), Hh-Np {palmitoylated at 85, cholesterol modified at 257, fragment at 85-257}, Ihog/Boi (IMR_0002934)
Evidence (PubMed): 17303409, 19081070, 19040769, 18794343, 16630821, 18355756, 16678090

Members (sub-pathways included) (18): CkIalpha, Cul1, Pka-C1, Roc1a, SkpA, Su(fu), ci, cos, dco, disp, fu, hh, ptc, rasp, sgg, slmb, smo, ttv
Homo sapiens genes: CREBBP, EP300, IGS_0000037, IMR_0001981, IMR_0002934, IMR_0002958, IMR_0003029